Glycerophospholipid metabolism in Desulforamulus reducens (strain ATCC BAA-1160 / DSM 100696 / MI-1) (Desulfotomaculum reducens)

Class: Membrane lipid metabolism

Member: Glycerol-3-phosphate dehydrogenase [NAD(P)+], gene gpsA (Dred_1162), UniProt A4J3P3, EC 1.1.1.94
  dihydroxyacetone phosphate + NADH + H(+) => sn-glycerol 3-phosphate + NAD(+) [RHEA:11092]
  dihydroxyacetone phosphate + NADPH + H(+) => sn-glycerol 3-phosphate + NADP(+) [RHEA:11096]
  Location: Cytoplasm
  Evidence for the pathway: by sequence model
